A KEGG ortholog group

Diseases
- Meckel syndrome (H00261)
- Retinitis pigmentosa (H00527)
- Joubert syndrome and related disorders (H00530)

Functional classification
- KEGG Orthology (KO) > Brite Hierarchies > Protein families: signaling and cellular processes > Cilium and associated proteins
- Cilium and associated proteins > Primary cilia and associated proteins > MKS complex

The ortholog described above: transmembrane protein 216
KEGG ortholog K19385
Symbol: TMEM216

Genes in model organisms
- Homo sapiens (human): TMEM216
- Mus musculus (house mouse): Tmem216
- Drosophila melanogaster (fruit fly): CG11760, TMEM216
- Caenorhabditis elegans (nematode): mks-2
- Rattus norvegicus (rat): Tmem216
- Danio rerio (zebrafish): tmem216

References
- Lee JH et al. Evolutionarily assembled cis-regulatory module at a human ciliopathy locus. Science 335:966-9 (2012) doi:10.1126/science.1213506
